ARHGEF26 (Rho guanine nucleotide exchange factor (GEF) 26)
Signalling relations curated in SPIKE. Organism: Homo sapiens.

Member of: ARHGEFs (family)